Pathway figure: Lung cell-specific modulation of LPS-induced TLR4 receptor and adaptor localization
Paper: Lung cell-specific modulation of LPS-induced TLR4 receptor and adaptor localization. Vicky Sender, et al. Commun Integr Biol. 2014;7:e29053. PMC4134348, F1
Candidate Homo sapiens genes, from OCR of the figure and alias matching: TIRAP, IRAK4, TLR4, TNF, IRF3, TH
Candidate Mus musculus genes, from OCR of the figure and alias matching: Tirap, Irak4, Tnf, Irf3, Th

Caption: Figure 1. Simplified overview of TLR4 signaling in primary lung cells. Within the alveolus LPS is recognized by the TLR4 receptor complex that is constitutively expressed by primary alveolar macrophages and epithelial cells. Upon receptor binding TLR4 sequentially activates the MyD88-dependent pathway from the plasma membrane resulting in NF-kB activation and the TRAM/TRIF-dependent pathway from the endosomal compartment leading to activation of IRF3. Cell type-specific regulation of LPS-induced TLR4 signaling in the lung is modified by microenvironmental factors, including the pulmonary surfactant lipids and proteins that partly regulate signaling through modulation of subcellular TLR4 localization. AECI, type I alveolar epithelial cells; AECII, type II alveolar epithelial cells; IFN, interferon; IL, interleukin; IRAK, interleukin-1 receptor-associated kinase; IRF, interferon regulatory factor; LPS, lipopolysaccharide; MyD88, myeloid differentiation primary response gene 88; NF-κB, nuclear factor κB; SP-A, surfactant protein A; SP-D, surfactant protein D; TIRAP, toll-interleukin 1 receptor (TIR) domain containing adaptor protein; TLR4, Toll-like receptor 4; TNF-α, tumor necrosis factor-α; TRAM, TRIF-related adaptor molecule; TRIF, toll/Il-1R-domain-containing adaptor protein inducing interferon-β.
